GINS1 (Homo sapiens): relations recorded in Comparative Toxicogenomics Database
This database curates links between chemicals and genes. Its gene-to-gene pairs are inferred by rule, often only because both genes are linked to the same chemical, so the cited papers may not show a direct effect.

GINS1 has its expression controlled by PIK3CA [PMID 20453058].
GINS1 is affected by (-)-epigallocatechin 3-gallate [PMID 22079256]; 17beta-estradiol [PMID 16474171, 19167446]; Copper [PMID 20971185]; Dasatinib [PMID 20579391]; Enterolactone [PMID 19167446]; N(alpha)-methyl-L-tryptophan [PMID 31054353]; N-Nitrosopyrrolidine [PMID 32234424]; Resveratrol [PMID 19167446]; aflatoxin B1 [PMID 20106945]; all-trans-retinoic acid [PMID 16054129, 33167477]; amiodarone [PMID 19774075]; aristolochic acid A [PMID 33212167]; azathioprine [PMID 22623647]; benzo[a]pyrene [PMID 32234424]; benzo[a]pyrene diol epoxide I [PMID 19150397, 20382639]; bisphenol A [PMID 16474171, 25181051, 29275510, 30903817, 32145629, 33376534 and 1 more]; butanal [PMID 26079696]; cadmium atom [PMID 21120746]; cadmium dichloride [PMID 26472689]; calcitriol [PMID 21592394]; cannabidiol [PMID 27918106]; cisplatin [PMID 21858171]; cobalt dichloride [PMID 19320972]; copper(II) sulfate [PMID 19549813]; coumestrol [PMID 19167446].
GINS1 is affected by cyclosporin A [PMID 20106945, 21632981, 25562108, 27989131]; dioxygen [PMID 26516004]; genistein [PMID 16474171]; isotretinoin [PMID 20436886]; leflunomide [PMID 28988120]; methylparaben [PMID 31745603]; nickel sulfate [PMID 22714537]; niclosamide [PMID 36318118]; paracetamol [PMID 22230336, 29067470]; perfluorononanoic acid [PMID 32588087]; piroxicam [PMID 21858171]; polychlorobiphenyl [PMID 16474171]; potassium chromate [PMID 22079256]; propanal [PMID 26079696]; silicon dioxide [PMID 23806026]; sodium arsenite [PMID 22714537, 28589171, 28595984, 29301061, 29361514, 34032870 and 1 more]; sunitinib [PMID 31533062]; testosterone [PMID 21592394]; urethane [PMID 28818685]; valproic acid [PMID 29154799].